beta-1,2-Mannotriose
KEGG compound C21454
Also called: beta-D-Mannopyranosyl-(1->2)-beta-D-mannopyranosyl-(1->2)-D-mannopyranose

Properties
- Formula: C18H32O16
- Exact mass: 504.169
- Mol weight: 504.4371

Reactions
- beta-1,2-Mannotriose + H2O <=> beta-1,2-Mannobiose + alpha-D-Mannose (R11544, EC 3.2.1.197)

Cross-references
- PubChem: 329728077
